MNXR135376: R04971

Reaction: AH2 (MNXM1102421) + uroporphyrinogen I (MNXM726770) = Uroporphyrin I (MNXM1108552) + A (MNXM35)
Not balanced or not checked.
Compounds:
- AH2 (MNXM1102421; seedM:cpd11610)
- uroporphyrinogen I (MNXM726770; chebi:62626), C40H36N4O16, charge -8, SMILES O=C([O-])CCC1=C2CC3=C(CC(=O)[O-])C(CCC(=O)[O-])=C(CC4=C(CC(=O)[O-])C(CCC(=O)[O-])=C(CC5=C(CC(=O)[O-])C(CCC(=O)[O-])=C(CC(=C1CC(=O)[O-])N2)N5)N4)N3
- Uroporphyrin I (MNXM1108552; seedM:cpd03415), C40H30N4O16, charge -8, SMILES O=C([O-])CCC1=C2/C=C3\N=C(/C=C4\N=C(\C=C5/N/C(=C\C(=C1CC(=O)[O-])N2)C(CCC(=O)[O-])=C5CC(=O)[O-])C(CCC(=O)[O-])=C4CC(=O)[O-])C(CCC(=O)[O-])=C3CC(=O)[O-]
- A (MNXM35; chebi:13193), H4*, charge 0, SMILES [H][*]([H])([H])[H]

The same reaction in each source database:
- ModelSEED rxn06826 (R04971): UroporphyrinogenI + AH2 = 6 H+ + Uroporphyrin I + A
